Organism: Mus musculus
Source: miRTarBase
Content: experimentally tested microRNA to target interactions; genes are those of the organism named

Weak evidence from HITS-CLIP聽, PMID 24038734 (1):
- Plcg2 (phospholipase C, gamma 2)

microRNA: hsa-miR-6717-5p
